Reaction: H2O + Hyaluronate <-> Oligosaccharide (SABIO-RK)

Streptococcus pyogenes: hyaluronate lyase (EC 4.2.2.1), hylP1 (Q9A0M7). Source: Structure of a group A streptococcal phage-encoded virulence factor reveals a catalytically active triple-stranded beta-helix (PMID 16314578).
  - Hyaluronate + H2O => Oligosaccharide; rate law Michaelis-Menten; recombinant; pH 6.5, 37 °C; concentration(Hyaluronate) 1.3 to 3 mg/ml, Km(Hyaluronate) 1.47 ± 0.02 mg/ml, kcat 7.2 ± 0.9 s^-1